Ehmt2: innate immunity interactions
Curated in InnateDB. Organism: Mus musculus.

Atf7 interacts with Ehmt2 (physical association). anti bait coimmunoprecipitation, macrophage, ascites, PMID 26322480
Cd27 interacts with Ehmt2 (physical association; Cd27 dna). chromatin immunoprecipitation assay, T cell, spleen, PMID 24120360
Ehmt2 interacts with Ifnb1 (transcriptional regulation; Ifnb1 dna). chromatin immunoprecipitation assay, embryonic fibroblast, PMID 24656046
Ehmt2 interacts with Prdm1 (physical association). anti bait coimmunoprecipitation, T cell, spleen, PMID 24120360
Il2ra interacts with Ehmt2 (physical association; Il2ra dna). chromatin immunoprecipitation assay, T cell, spleen, PMID 24120360
Prdm9 interacts with Ehmt2 (physical association). two hybrid, PMID 27932493; anti bait coimmunoprecipitation, spermatocyte, testis, PMID 27932493